Relations of Homo sapiens HADHB in Comparative Toxicogenomics Database, through Pathway Commons
Gene-to-gene relations here were derived automatically, often by joining two papers through a shared chemical. They need not mean that one gene acts on the other.

HADHB has its expression controlled by PPARA [PMID 16197558]; TGFB1 [PMID 30165855].
HADHB is affected by 17beta-estradiol [PMID 30165855]; 4,4'-sulfonyldiphenol [PMID 34186270]; Bisphenol B [PMID 34186270]; Clofop [PMID 16197558]; Cuprizon [PMID 34122009]; GW 7647 [PMID 30611723]; Rosiglitazone [PMID 21515302, 24848799, 25572481]; benzatropine [PMID 34122009]; benzo[a]pyrene [PMID 27901495, 33278487]; bisphenol A [PMID 34186270, 37567409]; bisphenol F [PMID 34186270]; clozapine [PMID 34122009]; dicrotophos [PMID 28302478]; doxorubicin [PMID 26873546, 29803840]; farnesol [PMID 30611723]; fenofibrate [PMID 17118139, 24752549, 25572481]; gallic acid [PMID 34408198]; haloperidol [PMID 34122009]; ivermectin [PMID 32959892]; lead(0) [PMID 19921347]; methotrexate [PMID 17400583]; ochratoxin A [PMID 26861962]; oleic acid [PMID 30611723]; paracetamol [PMID 22230336]; perfluorooctanoic acid [PMID 16221955, 17681415, 18467677, 18804290, 19162173, 19429403 and 5 more].
HADHB is affected by titanium dioxide [PMID 30910687]; valproic acid [PMID 21427059, 29154799, 29501571].